Candidate Homo sapiens genes, from OCR of the figure and alias matching: TLR5, TLR4, TLR1, TLR6, TLR2, TLR9, MYD88, MAL, TLR7, IRF3, TLR3

Caption: The extracellular parts of TLRs are activated after binding with ligands, and the conformation changes lead to convergence of downstream molecules, which triggers the signaling pathway and induced the up-regulation and activation of cytokines, chemokines, and other co-stimulatory factors. With the exception of TLR3, all TLRs initiate MyD88 through the expressed MyD88 or simultaneous bridging MAL, and then activate the NF-kB and MAPK through tandem reactions, which induces the production of pro-inflammatory cytokines such as IL-1, IL-6, TNF-α, etc. The overexpression of both TRIF and TRAM or TRIF alone initiated the TRIF dependent pathway, the TRIF dependent pathway activates IFN regulatory factors and mediates the production of type I IFNs. In addition, the activation of TLR4 is related to both pathways.
Paper: Application of built-in adjuvants for epitope-based vaccines. Yao Lei, et al. PeerJ. 2019;6:e6185. PMC6336016, F2
Pathway figure: Application of built-in adjuvants for epitope-based vaccines
